Terpinolene (cpd03620) in ModelSEED biochemistry

formula C10H16, charge 0, mass 136.0; SMILES CC1=CCC(=C(C)C)CC1; InChIKey MOYAFQVGZZPNRA-UHFFFAOYSA-N

Synonyms: 1,4(8)-p-menthadiene; 1-methyl-4-(1-methylethylidene)-1-cyclohexene; 1-methyl-4-(1-methylethylidene)cyclohexene; 1-methyl-4-(propan-2-ylidene)cyclohexene; 4-isopropylidene-1-methylcyclohexene; Terpinolen; alpha-terpinolene; isoterpinene

KEGG C06075; MetaCyc CPD-4890; ChEBI 9457

Formed in:
- Geranyldiphosphate => PPi + Terpinolene (rxn01472, EC 4.2.3.113)
- (E)-geranyl phosphate => PPi + Terpinolene (rxn39100)